MNXR174274: RNase M5

Reaction: a mature 5S-rRNA + 2 Oligonucleotides = 5S-RRNA-Precursors + 2 H2O
Not balanced or not checked.
Compounds:
- a mature 5S-rRNA (MNXM19251; metacycM:Mature-5S-rRNAs)
- Oligonucleotides (MNXM741502; seedM:cpd27721), C30H42O32P6*10, charge -6, SMILES [*]O[C@H]1C[C@H]([*])O[C@@H]1COP(=O)([O-])O[C@H]1C[C@H]([*])O[C@@H]1COP(=O)([O-])O[C@H]1C[C@H]([*])O[C@@H]1COP(=O)([O-])O[*].[*]O[C@H]1C[C@H]([*])O[C@@H]1COP(=O)([O-])O[C@H]1C[C@H]([*])O[C@@H]1COP(=O)([O-])O[C@H]1C[C@H]([*])O[C@@H]1COP(=O)([O-])O[*]
- 5S-RRNA-Precursors (MNXM488532; seedM:cpd22176)
- H2O (WATER; mnx:WATER), H2O, charge 0, SMILES [H]O[H]
EC numbers: 3.1.26.8 (ribonuclease M5)

The same reaction in each source database:
- ModelSEED rxn17838 (RNase M5; 3.1.26.8-RXN.c; 5S ribosomal RNA maturation endonuclease; 5S ribosomal maturation nuclease; ribonuclease M5): 2 H2O + 5S-RRNA-Precursors = Mature-5S-rRNAs + 2 Oligonucleotides
